# Stx1a (syntaxin 1A)

Organism: Rattus norvegicus
Source: PhosphoSitePlus regulatory sites

Modified sites with a known effect (3):
- S14 phosphorylation: ELRTAKDsDDDDDVT | function: molecular association, regulation | process: exocytosis, altered; signaling pathway regulation; endocytosis, inhibited | protein binding: SNAP-25 (induced) | PMID 10844023; 21187092; 30411139; 32852799
- T21 phosphorylation: SDDDDDVtVTVDRDR | process: endocytosis, altered; exocytosis, induced | PMID 33582301
- T23 phosphorylation: DDDDVTVtVDRDRFM | process: endocytosis, altered; exocytosis, induced | PMID 33582301

Protein type: Membrane protein, integral; Vesicle
UniProt: P32851
